The Essential MCU Regulator EMRE (EMRE) Family (TC 8.A.45)

Transporter Classification Database family. Class 8: Accessory Factors Involved in Transport; subclass 8.A: Auxiliary transport proteins.

The mitochondrial uniporter (1.A.77) is a highly selective calcium channel in the organelle's inner membrane. Its molecular components include the two EF-hand-containing calcium-binding proteins, mitochondrial calcium uptake 1 (MICU1) and MICU2 as well as the oligomeric pore-forming subunit, mitochondrial calcium uniporter (MCU) in animals. Sancak et al. 2013 achieved a full molecular characterization of the uniporter holocomplex. Quantitative mass spectrometry of the affinity-purified complex revealed the presence of MICU1 and MICU2 (TC#8.A.44), MCU and its paralog MCUb (1.A.77), and an essential MCU regulator (EMRE), a 10-kilodalton protein with a single transmembrane domain. In its absence, uniporter channel activity was lost despite intact MCU expression and oligomerization. EMRE was required for the interaction of MCU with MICU1 and MICU2. Hence, EMRE is essential for in vivo uniporter current and bridges the calcium-sensing role of MICU1 and MICU2 with the calcium-conducting role of MCU (Sancak et al. 2013). EMRE interacts with MCU and MICU via its transmembrane helices. It maintains tight MICU regulation of the MCU pore, a role that involves EMRE binding to MICU1 using its conserved C-terminal polyaspartate tail. EMRE ensures that all transport-competent uniporters are tightly regulated, responding appropriately to a dynamic intracellular Ca2+ landscape (Tsai et al. 2016). It is essential for MCU activity in mice (Liu et al. 2020). EMRE controls MCU activity via its transmembrane helix, while using an N-terminal PKP motif to strengthen binding with MCU. Opening of MCU requires hydrophobic interactions mediated by MCU residues near the pore's luminal end. Enhancing these interactions by single mutation allows human MCU to transport Ca2+ without EMRE. EMRE may thus facilitate MCU opening by stabilizing the open state in a conserved MCU gating mechanism, present also in non-metazoan MCU homologs (Van Keuren et al. 2020). Effects of cardiac mitochondrial calcium uniporter inactivation via EMRE deletion have been documented (Chapoy Villanueva et al. 2023).